A biotransformation pathway from the EAWAG-BBD package
Dimethyl sulfoxide (DMSO) is a major waste product from paper mills and is produced in nature in large amounts by biological and chemical oxidation of dimethyl sulfide. These two Hyphomicrobium species can grow aerobically with DMSO as sole source of carbon, energy, and sulfur. The first step in the pathway can also occur in many anaerobic and facultatively anaerobic bacteria, which use DMSO as electron acceptor for anaerobic respiration, releasing dimethyl sulfide. Dimethyl sulfide is the major volatile sulfur compound released from the oceans, where it is derived from dimethylsulfaniopropionate. Dimethyl sulfide can also be produced in terrestrial ecosystems by this pathway. The first two steps in the DMSO biodegradation pathway use NADH for reducing power. Formaldehyde can be oxidized to CO2 to regenerate NADH. Hydrogen sulfide is a byproduct of anaerobic bacterial respiration with sulfate as electron acceptor. It can be metabolized "back" to dimethyl sulfide by the enzyme thiol S-methyl transferase. This is the first pathway in the EAWAG-BBD which demonstrates a metabolic cycle (in this case, for organosulfide). For other organosulfide metabolisms, see thiocyanate pathway.

Pathway: Dimethyl Sulfoxide & Organosulfide Cycle (enviPath, EAWAG-BBD).